Mechanism of endocytic downregulation of RTKs
Defective downregulation of receptor tyrosine kinases in cancer. Kristi G Bache, et al. EMBO J. 2004 Jul 21;23(14):2707-2712. PMC514952, F1

Mechanism of endocytic downregulation of RTKs. The figure illustrates RTK downregulation, with EGFR as an example. Ligand binding triggers receptor autophosphorylation via receptor dimerization. c-Cbl associates with the tyrosine-phosphorylated RTK and mediates its multi-ubiquitination. This facilitates endocytosis of the receptor via clathrin-coated pits. Proteins such as Epsin, Eps15 and Hip1 may be involved in cargo recruitment into clathrin-coated pits. Clathrin polymerization is catalysed by AP-180/CALM, and vesicle formation is facilitated by Dynamin and Endophilin. The endocytic vesicle uncoats (facilitated by Synaptojanin) and fuses with an early endosome, by a mechanism catalysed by the small GTPase Rab5 and its effectors. At the early endosome, the ubiquitinated RTK is sorted into a ‘bilayered' clathrin coat, probably by associating with ubiquitin-binding proteins such as Hrs and STAM. From here, the RTK is sorted into intraluminal vesicles of the endosome, in a process mediated by ESCRT-I (whose subunit Tsg101 binds Hrs as well as ubiquitin), ESCRT-II and ESCRT-III. The RTK is probably dephosphorylated and deubiquitinated during this sorting step. From the early endosome, a multivesicular body (MVB)/endosomal carrier vesicle is formed in an Annexin-II-dependent fashion (), which ultimately fuses with a late endosome or a lysosome. Intraluminal vesicles with their content are then degraded by lysosomal hydrolases. Ubiquitin-binding/monoubiquitinated proteins are in red, proteins found as oncogenic fusion proteins (see ) are in italics, and proteins experimentally implicated in cancer (see ) are in bold. A recycling pathway from the early endosome to the plasma membrane, which is followed by non-ubiquitinated membrane proteins, is indicated by dashed arrows. For simplicity, a number of known components of the endocytosis machinery, including specific lipids (), have been omitted from the figure. Note that RTKs can also be endocytosed from other invaginations than clathrin-coated pits, but the significance of this alternative internalization in RTK downregulation is not known ().

Text mining of the figure suggests these Homo sapiens genes: EPS15, HIP1, EEA1, STAM, GGA3, TSG101
